A lipid-related gene of Homo sapiens (LIPID MAPS Proteome Database).

EC Number: 1.14.14.14
Summary: This gene encodes a member of the cytochrome P450 superfamily of enzymes. The cytochrome P450 proteins are monooxygenases which catalyze many reactions involved in drug metabolism and synthesis of cholesterol, steroids and other lipids. This protein localizes to the endoplasmic reticulum and catalyzes the last steps of estrogen biosynthesis. Mutations in this gene can result in either increased or decreased aromatase activity; the associated phenotypes suggest that estrogen functions both as a sex steroid hormone and in growth or differentiation. Alternative splicing results in multiple transcript variants. [provided by RefSeq, May 2014]
Catalytic Activity: Androst-4-ene-3,17-dione + 3 O(2) + 3 reduced flavoproteins = estrone + formate + 4 H(2)O + 3 oxidized flavoproteins.
Catalytic Activity: Testosterone + 3 O(2) + 3 reduced flavoproteins = 17-beta-estradiol + formate + 4 H(2)O + 3 oxidized flavoproteins.
Cofactor: Name=heme; Xref=ChEBI
Disease: Aromatase deficiency (AROD) [MIM
Disease: Aromatase excess syndrome (AEXS) [MIM
Function: Catalyzes the formation of aromatic C18 estrogens from C19 androgens.
Similarity: Belongs to the cytochrome P450 family.
Subcellular Location: Membrane; Peripheral membrane protein.
Tissue Specificity: Brain, placenta and gonads. {ECO
KEGG pathways: Ovarian steroidogenesis; Steroid hormone biosynthesis
GO function: aromatase activity (IDA); electron carrier activity (TAS); heme binding (IDA); iron ion binding (IEA); oxidoreductase activity, acting on paired donors, with incorporation or reduction of molecular oxygen, reduced flavin or flavoprotein as one donor, and incorporation of one atom of oxygen (TAS); oxygen binding (TAS)
GO process: androgen metabolic process (IEA); estrogen biosynthetic process (TAS); prostate gland growth (IEA); small molecule metabolic process (TAS); steroid biosynthetic process (TAS); steroid metabolic process (TAS); sterol metabolic process (TAS); xenobiotic metabolic process (TAS)
GO component: endoplasmic reticulum (IDA); endoplasmic reticulum membrane (TAS); membrane (TAS)
Domains: Cytochrome P450; Cytochrome P450, E-class, group I; Cytochrome P450, conserved site

Name of this entry: CYP19A1, cytochrome P450, family 19, subfamily A, polypeptide 1 (Homo sapiens).